# Fas1
Organism: Drosophila melanogaster
Protein name: Fasciclin-1

Receptors in cell-cell communication lists:
1. Fas1 (Fasciclin-1): listed by FlyPhoneDB2; other; high rank; annotation